Accumulation, Triglyceride leads to Increase, Liver steatosis
Key event relationship 2265, AOP-Wiki
Upstream event: Accumulation, Triglyceride
Downstream event: Increase, Liver steatosis

Taxa (evidence): Homo sapiens (moderate), Mus musculus (moderate)
Life stages: Adult (high), Juvenile (moderate)
Sex: Unspecific (moderate)

Part of:
- AhR activation leading to hepatic steatosis (AOP 57)
- Glucocorticoid Receptor activation leading to hepatic steatosis (AOP 318)
- Pregnane X Receptor (PXR) activation leads to liver steatosis (AOP 517)
- Liver X Receptor (LXR) activation leads to liver steatosis (AOP 518)
- Xenobiotic binding to peroxisome proliferator-activated receptors (PPARs) causes dysregulation of lipid metabolism leading to liver steatosis (AOP 529)
- DBDPE-induced DNA damage increase in liver leading to Non-alcoholic fatty liver disease via liver steatosis and inhibition of regeneration (AOP 591)

Description:
Steatosis is a key event representing increased accumulation of fat in liver cells. In this key event relationship we are focused on accumulation of triglycerides leading to steatosis. Increased accumulation of triglycerides in cells is evidence of imbalance in the influx and synthesis versus metabolism or breakdown of lipid compounds. Increased accumulation of triglycerides can be enhanced by chemical stressors, or alteration of regulation by gene expression.

Evidence collection:
This KER was identified as part of an Environmental Protection Agency effort to represent putative AOPs from peer-reviewed literature which were heretofore unrepresented in the AOP-Wiki. Support for this KER is referenced in publications cited in the originating work of Landesmann et al. (2012) and Negi et al. (2021).

Biological plausibility:
The biological plausibility linking accumulation of triglycerides to steatosis is strong. Increased accumulation of triglycerides represents an imbalanced influx and synthesis of compounds versus normal function, resulting in liver steatosis.

Empirical evidence:
Species | Duration | Dose | Accumulated triglycerides? | Liver steatosis | Summary | Citation
Human (Homo sapiens) | 14 days | In vitro exposure of 20 mM amiodarone, 50 mM tetracycline. | yes | yes | HepG2 human cells showed correlated increases in triglycerides and other lipid compounds and steatosis oxidation after 14 days of tetracycline exposure and after both 1 and 14 days of amiodarone exposure. | Antherieu et al. (2011)
Human (Homo sapiens) | 24 hours | In vitro exposure of at least 6 concentrations to 28 compounds selected for steatogenic potential. | yes | yes | HepG2 human cells exposed to fialuridine, sodium valproate, doxycycline, amiodarone, tetracycline showed corresponding increases in lipid accumulation, with higher doses exhibiting greater lipid accumulation and correlated steatosis. | Donato et al. (2009)
Human (Homo sapiens) and mouse (Mus musculus) | 16 weeks | Transgenic and wild-type mice with normal and high cholesterol diet. | yes | yes | Human subjects with liver steatosis had increased RBP4 gene expression. Transgenic mice with human RBP4 gene had correlated increases in triglycerides associated with steatosis, in comparison to wild-type mice. | Liu et al. (2016)

Taxonomic applicability:
Life Stage: All life stages with a liver. Older individuals are more likely to manifest this adverse outcome pathway (adults > juveniles) due to accumulation of triglycerides.
Sex: Applies to both males and females.
Taxonomic: Appears to be present broadly in vertebrates, with most representative studies in mammals (humans, lab mice, lab rats).

References:
References
Antherieu, S., Rogue, A., Fromenty, B., Guillouzo, A., and Robin, M.-A. 2011. Induction of Vesicular Steatosis by Amiodarone and Tetracycline Is Associated with Up-regulation of Lipogenic Genes in HepaRG Cells. Hepatology 53:1895-1905.
Donato, M.T., Martinez-Romero, A. Jimenez, N., Negro, A., Gerrerad, G., Castell, J.V., O’Connor, J.-E., and Gomez-Lechon, M.J. 2009. Cytometric analysis for drug-induced steatosis in HepG2 cells. Chemico-Biological Interactions 181: 417–423.
Landesmann, B., Goumenou, M., Munn, S., and Whelan, M. 2012. Description of Prototype Modes-of-Action Related to Repeated Dose Toxicity. European Commission Report EUR 25631, 49 pages. https://op.europa.eu/en/publication-detail/-/publication/d2b09726-8267-42de-8093-8c8981201d65/language-en
Liu, Y., Mu, D., Chen, H., Li, D., Song, J., Zhong, Y., and Xia, M. 2016. Retinol-Binding Protein 4 Induces Hepatic Mitochondrial Dysfunction and Promotes Hepatic Steatosis. The Journal of Clinical Endocrinology and Metabolism 101: 4338–4348.
Negi, C.K., Bajard, L., Kohoutek, J., and Blaha, L. 2021. An adverse outcome pathway based in vitro characterization of novel flame retardants-induced hepatic steatosis. Environmental Pollution 289: 117855.